Pathway figure: miRNA-Dependent Regulation of AKT1 Phosphorylation
Paper: miRNA-Dependent Regulation of AKT1 Phosphorylation. Mallory I. Frederick, et al. Cells. 2022 Mar;11(5):821. PMC8909289, F1
Candidate Homo sapiens genes, from OCR of the figure and alias matching: EGF, PIK3C2A, PDK1, TENT2, AKT1
Candidate Mus musculus genes, from OCR of the figure and alias matching: Egf, Pik3c2a, Pdk1, Rictor, Tent2, Akt1

Caption: miRNA let-7a and epidermal growth factor stimulation control AKT1 phosphorylation by regulating PIK3C2A and RICTOR. Overview of the PI3K/AKT pathway and contributions of let-7a. Receptor tyrosine kinases (RTKs) are activated by epidermal growth factor (EGF) stimulation, leading to activation of PIK3C2A. Active PIK3C2A phosphorylates PtdIns (4,5) P2 (PIP2), converting it to PtdIns (3–5) P3 (PIP3). PIP3 recruits PDK1 and AKT1 to the cell membrane, leading to activation of PDK1, which subsequently phosphorylates AKT1 at Thr-308, activating the kinase. Fully activated AKT1 is formed by the additional phosphorylation of Ser-473 by mTORC2 and phosphorylates various cellular substrates. The AKT1 substrate TENT2 is inactivated by Ser-116 phosphorylation. Arrows indicate positive regulation, and flatheads indicate inhibition. Glows indicate proteins activated upon EGF stimulation. The established AKT pathway (black arrows) are shown along with the novel signaling pathway we identified (yellow highlights), where miRNA let-7a, a substrate of TENT2, forms a feedback mechanism wherein it inhibits the mTORC2 member RICTOR and increases PIK3C2A, leading to changes in downstream signaling.
